Tiapamil Hydrochloride
organism not stated, Comparative Toxicogenomics Database, MeSH D013976

Tiapamil Hydrochloride results in decreased activity of protein:
- DRD2 (PMID 4074571)

Interactions in context:
- Tiapamil Hydrochloride binds to and results in decreased activity of DRD2 protein (PMID 6858777)
